Biosynthesis of carotenoid in Pantoea ananatis

Organism: Pantoea ananatis (NCBI taxon 553)
Biosynthetic class: terpene
Locus: D90087.2
Annotation: completeness unknown, quality questionable.

Compounds
- carotenoid: C46H90O6, 738.6737 Da; SMILES C[C@H](CCCCC(C)CCC[C@@H](C)CCCC(C)CCC=C(C)C)CCC[C@H](C)CCC[C@H](C)CCCC(C)(C)O[C@@H]1[C@@H]([C@H]([C@@H]([C@H](O1)CO)O)O)O; database ids pubchem:446841

Genes, in cluster order
- crtE (BAA14124.1). predicted role: biosynthetic, additional
- crtX (BAA14125.1). predicted role: biosynthetic, additional; domains MGT
- crtY (BAA14126.1). predicted role: biosynthetic; domains Lycopene_cycl
- crtI (BAA14127.1). predicted role: biosynthetic, additional; domains DAO
- crtB (BAA14128.2). predicted role: biosynthetic; domains phytoene_synt
- crtZ (BAA14129.1)

References: PMID 2254247